A KEGG ortholog group

Name of this ortholog: O-antigen biosynthesis O-acetyltransferase
KEGG ortholog K25194
Symbol: rfbL, wbaL
EC: 2.3.1.303
